MNXR129891: reaction in the MetaNetX namespace

Reaction: SSKQ-N-(2,4-dinitrophenyl)ethylenediamine (MNXM162280) + 2-Aminobenzoyl-KTR (MNXM165796) = 2-Aminobenzoyl-KTRSSKQ-N-(2,4-dinitrophenyl)ethylenediamine (MNXM165797) + H2O (WATER)
Not balanced or not checked.
EC numbers: 3.4.21

The same reaction in each source database:
- SABIO-RK 10625: H2O + 2-Aminobenzoyl-KTRSSKQ-N-(2,4-dinitrophenyl)ethylenediamine = SSKQ-N-(2,4-dinitrophenyl)ethylenediamine + 2-Aminobenzoyl-KTR
